Moore2023 - Gloeocapsopsis dulcis model  (BioModels MODEL2303050001): Biosynthesis of vancomycin group antibiotics
Organism: Gloeocapsopsis dulcis
1 reaction.
The model assigns no subsystems; reactions are grouped by the KEGG pathway of their KEGG reaction, so a group may be only a fragment of its pathway.

1. dTDPglucose 4,6-hydro-lyase (rxn01997_c0), EC 4.2.1.46
   dTDPglucose -> H2O + dTDP-4-oxo-6-deoxy-D-glucose  (cytosol)